Organism: Burkholderia multivorans (strain ATCC 17616 / 249)

Member: NADPH-dependent 7-cyano-7-deazaguanine reductase, gene queF (Bmul_0561), UniProt A9AFB4, EC 1.7.1.13
  7-aminomethyl-7-carbaguanine + 2 NADP(+) = 7-cyano-7-carbaguanine + 2 NADPH + 3 H(+) [RHEA:13409]
  Location: Cytoplasm
  Evidence for the pathway: by sequence model

Pathway: tRNA-queuosine biosynthesis (trna modification) in Burkholderia multivorans (strain ATCC 17616 / 249).
